Pawr (MGI:MGI:2149961)
GO-CAM causal activity model. Organism: Mus musculus.

Annotated activities:
- Pawr acts causally upstream of or within interleukin-2 production [mutant phenotype: PMID 12970181]
- Pawr acts causally upstream of or within positive regulation of amyloid precursor protein biosynthetic process [direct assay: PMID 14627703]
- Pawr acts causally upstream of or within negative regulation of B cell proliferation [mutant phenotype: PMID 12970181]
- Pawr acts causally upstream of or within negative regulation of T cell proliferation [mutant phenotype: PMID 12970181]
- Pawr acts causally upstream of or within apoptotic signaling pathway [genetic interaction: PMID 12917339]
- Pawr acts causally upstream of or within negative regulation of T cell receptor signaling pathway [mutant phenotype: PMID 12970181]
- Pawr has protein binding; input Aatf [physical interaction: PMID 14627703]
Other statements:
- Pawr (located in cytoplasm) [direct assay: PMID 14627703]
- Pawr (located in nucleus) [direct assay: PMID 12917339]